1-(14'-methylhexadecanoyl)pyrrolidine
Mus musculus, Comparative Toxicogenomics Database, MeSH C432926

Effects on cell and tissue processes:
- [Dextran Sulfate affects heterocycle metabolic process] which results in decreased abundance of 1-(14'-methylhexadecanoyl)pyrrolidine, in Testis (PMID 35093514)
